SUE1 (SGD:S000006355)
Organism: Saccharomyces cerevisiae S288C
Type: Gene Ontology causal activity model

Annotated activities:
- SUE1 has no recorded molecular function [GO_REF:0000015]
- SUE1 acts in protein catabolic process [PMID 15123691]
Other statements:
- SUE1 (located in mitochondrial envelope) [PMID 15123691]